Pathway: glycerol degradation via glycerol kinase pathway
Organism: Salmonella gallinarum (strain 287/91 / NCTC 13346)

Class: Polyol metabolism

Sub-pathway: sn-glycerol 3-phosphate from glycerol
Step 1 of 1: Glycerol kinase, gene glpK (SG3334), UniProt B5RF85, EC 2.7.1.30
  glycerol + ATP = sn-glycerol 3-phosphate + ADP + H(+) [RHEA:21644]
  Regulation: Activity of this regulatory enzyme is affected by several metabolites. Allosterically and non-competitively inhibited by fructose 1,6-bisphosphate (FBP) and unphosphorylated phosphocarrier protein EIIA-Glc (III-Glc), an integral component of the bacterial phosphotransferase (PTS) system.
  Evidence for the pathway: by sequence model

Sub-pathway: glycerone phosphate from sn-glycerol 3-phosphate (anaerobic route)
Step 1 of 1: Anaerobic glycerol-3-phosphate dehydrogenase subunit B, gene glpB (SG2313), UniProt B5RCB0, EC 1.1.5.3
  a quinone + sn-glycerol 3-phosphate = dihydroxyacetone phosphate + a quinol [RHEA:18977]
  Cofactors: FMN
  Evidence for the pathway: by sequence model
